PsrA regulon
Rhodopseudomonas palustris CGA009, RegPrecise 3

Biological process: Fatty acid degradation
Effector: Oleate
Regulator family: TetR
Regulator locus tag: RPA3290
Regulog: PsrA - Rhizobiales
Regulator type: Transcription factor
Regulation mode: repressor
Size: 2 genes in 2 operons
Method: comparative genomics reconstruction; positions are relative to the first gene's start codon

Regulated operons:
- psrA. Sites: TGTGAAACGATAGTTTCATA at -63 (score 5.6); TTTCATACAGCTGTTTGAAT at -50 (score 5.8). Genes: psrA (RPA3290): Transcriptional regulator for fatty acid degradation PsrA, TetR family.
- acdH. Sites: ATTCAAACAGCTGTATGAAA at -214 (score 5.8); TATGAAACTATCGTTTCACA at -201 (score 5.6). Genes: acdH (RPA3289): Acyl-CoA dehydrogenase (EC 1.3.99.3).
